One subsystem of Salb-GEM, a genome-scale metabolic model of Streptomyces albus J1074: 8 reactions and 16 genes.
The model file names no subsystems; reactions are grouped by the subsystem or pathway that their identifiers have in BiGG, VMH, KEGG or MetaCyc, so a group may be only a fragment of its pathway.

1. acetate kinase, EC 2.7.2.1
   Acetate + ATP ⇌ Acetyl phosphate + ADP  (cytoplasm)
   Genes: XNR_1409
   Note: Included by getModelFromHomology

2. phosphotransacetylase, EC 2.3.1.8
   Acetyl-CoA + Phosphate ⇌ Acetyl phosphate + CoA  (cytoplasm)
   Genes: XNR_1408
   Note: Included by getModelFromHomology

3. acetyl-CoA synthetase, EC 6.2.1.1
   Acetate + ATP + CoA → Acetyl-CoA + AMP + Diphosphate  (cytoplasm)
   Genes: XNR_0644 or XNR_2720 or XNR_4596
   Note: Included by getModelFromHomology

4. acetaldehyde:NAD+ oxidoreductase (CoA-acetylating), EC 1.2.1.10
   Acetaldehyde + CoA + NAD+ ⇌ Acetyl-CoA + H+ + NADH  (cytoplasm)
   Genes: XNR_3458
   Note: Additional reactions based on new genes from KEGG

5. alcohol dehydrogenase (ethanol), EC 1.1.1.1
   Ethanol + NAD+ ⇌ Acetaldehyde + H+ + NADH  (cytoplasm)
   Genes: XNR_1537 or XNR_3104 or XNR_5118 or XNR_5598 or XNR_5600 or XNR_5829
   Note: Included by getModelFromHomology

6. D-lactate dehydrogenase, EC 1.1.1.28
   D-Lactate + NAD+ ⇌ H+ + NADH + Pyruvate  (cytoplasm)
   Genes: XNR_4761
   Note: Included by getModelFromHomology

7. oxaloacetate carboxy-lyase (pyruvate-forming), EC 1.1.1.38
   H+ + Oxaloacetate → CO2 + Pyruvate  (cytoplasm)
   Genes: XNR_1538 or XNR_1845
   Note: Included by getModelFromHomology

8. (R)-Lactaldehyde:NAD+ oxidoreductase, EC 1.1.1.78, 1.1.1.79
   (R)-lactaldehyde + NAD+ ⇌ H+ + methylglyoxal + NADH  (cytoplasm)
   Genes: XNR_3914
   Note: Additional reactions based on new genes from KEGG

Subsystem: Pyruvate metabolism